# Awat1, acyl-CoA wax alcohol acyltransferase 1 (Macaca mulatta)

Lipid-related gene in the LIPID MAPS Proteome Database (LMP013617). Gene ID 679520. UniProt D3ZVA9.

Synonyms: Dgat2l3;
Alternate names: acyl-CoA wax alcohol acyltransferase 1; wax synthase 1; diacylglycerol O-acyltransferase 2-like 3;
Map Location: Xq31
GO function: transferase activity, transferring acyl groups other than amino-acyl groups (IEA)
Domains: Diacylglycerol acyltransferase